A KEGG ortholog group

Functional classification
  KEGG Orthology (KO) > Not Included in Pathway or Brite > Unclassified: metabolism > Enzymes with EC numbers
  Enzymes > 3. Hydrolases > 3.6  Acting on acid anhydrides > 3.6.1  In phosphorus-containing anhydrides > 3.6.1.25  this ortholog

The ortholog described above: triphosphatase
KEGG ortholog K18446
Symbol: ygiF
EC: 3.6.1.25

Genes in model organisms
  Escherichia coli K-12 MG1655: ygiF

Cross-references
  COG: COG3025
  GO: 0050355

References
  Kohn G et al. High inorganic triphosphatase activities in bacteria and mammalian cells: identification of the enzymes involved. PLoS One 7:e43879 (2012) doi:10.1371/journal.pone.0043879
